Organism: Corynebacterium urealyticum (strain ATCC 43042 / DSM 7109)

Sub-pathway: UMP from uracil
Step 1 of 1: Uracil phosphoribosyltransferase, gene upp (cu0439), UniProt B1VF60, EC 2.4.2.9
  UMP + diphosphate = 5-phospho-alpha-D-ribose 1-diphosphate + uracil [RHEA:13017]
  Cofactors: Mg(2+)
  Regulation: Allosterically activated by GTP.
  Function: Catalyzes the conversion of uracil and 5-phospho-alpha-D-ribose 1-diphosphate (PRPP) to UMP and diphosphate.
  Evidence for the pathway: by sequence model

Pathway: UMP biosynthesis via salvage pathway (pyrimidine metabolism) in Corynebacterium urealyticum (strain ATCC 43042 / DSM 7109).
